Liraglutide
Rattus norvegicus, Comparative Toxicogenomics Database, MeSH D000069450

Liraglutide results in increased expression of mRNA:
- Glp1r, Sftpa1, Sftpb (PMID 23354098)

Interactions in context:
- Liraglutide inhibits the reaction [Methotrexate results in increased expression of BAX protein] (PMID 31362085)
- Liraglutide inhibits the reaction [Methotrexate results in decreased expression of BCL2 protein] (PMID 31362085)
- Liraglutide inhibits the reaction [Methotrexate results in increased expression of and results in increased activity of CASP3 protein] (PMID 31362085)
- Liraglutide inhibits the reaction [Methotrexate results in decreased phosphorylation of CREB1 protein] (PMID 31362085)
- Liraglutide inhibits the reaction [nitrofen results in decreased expression of GLP1R mRNA] (PMID 23354098)
- Liraglutide inhibits the reaction [Methotrexate results in increased expression of GPT protein] (PMID 31362085)
- Liraglutide inhibits the reaction [Methotrexate results in increased expression of HMOX1 protein] (PMID 31362085)
- Liraglutide inhibits the reaction [Methotrexate results in increased expression of IL6 protein] (PMID 31362085)
- Liraglutide inhibits the reaction [Methotrexate results in decreased expression of NFE2L2 protein] (PMID 31362085)
- Liraglutide inhibits the reaction [Methotrexate results in increased expression of PTGS2 protein] (PMID 31362085)
- Liraglutide inhibits the reaction [Methotrexate results in increased expression of RELA protein] (PMID 31362085)
- Liraglutide inhibits the reaction [nitrofen results in decreased expression of SFTPA1 mRNA] (PMID 23354098)
- Liraglutide inhibits the reaction [nitrofen results in decreased expression of SFTPA1 protein] (PMID 23354098)
- Liraglutide inhibits the reaction [Methotrexate results in increased expression of TNF protein] (PMID 31362085)

Effects on cell and tissue processes:
- Liraglutide inhibits the reaction [[Methotrexate results in decreased glutathione biosynthetic process] which results in decreased abundance of Glutathione], in Liver (PMID 31362085)
- Liraglutide inhibits the reaction [[Methotrexate results in increased lipid catabolic process] which results in increased abundance of Malondialdehyde], in Liver (PMID 31362085)
- Liraglutide inhibits the reaction [nitrofen affects lung development], in Fetus, Lung (PMID 23354098)
- Liraglutide inhibits the reaction [Methotrexate results in increased necrotic cell death], in Liver (PMID 31362085)
- Liraglutide inhibits the reaction [Methotrexate results in decreased superoxide dismutase activity], in Liver (PMID 31362085)
